MNXR158018: 3 hydroxyacyl CoA dehydrogenase 3 oxo 9Z octadecenyl CoA

Reaction: S 3 hydroxy 9Z octadecenyl CoA (MNXM1091822) + NAD(+) (MNXM8) = 3 oxo 9Z octadecenyl CoA (MNXM1091902) + NADH (MNXM10)
Not balanced or not checked.
Compounds:
- S 3 hydroxy 9Z octadecenyl CoA (MNXM1091822; biggM:3hodecoa)
- NAD(+) (MNXM8; chebi:57540), C21H26N7O14P2, charge -1, SMILES NC(=O)C1=CC=C[N+]([C@@H]2O[C@H](COP(=O)([O-])OP(=O)([O-])OC[C@H]3O[C@@H](N4C=NC5=C4N=CN=C5N)[C@H](O)[C@@H]3O)[C@@H](O)[C@H]2O)=C1
- 3 oxo 9Z octadecenyl CoA (MNXM1091902; biggM:3oodecoa)
- NADH (MNXM10; chebi:57945), C21H27N7O14P2, charge -2, SMILES NC(=O)C1=CN([C@@H]2O[C@H](COP(=O)([O-])OP(=O)([O-])OC[C@H]3O[C@@H](N4C=NC5=C4N=CN=C5N)[C@H](O)[C@@H]3O)[C@@H](O)[C@H]2O)C=CC1

The same reaction in each source database:
- BiGG HACD24i (3 hydroxyacyl CoA dehydrogenase 3 oxo 9Z octadecenyl CoA): H+ + Nicotinamide adenine dinucleotide - reduced + 3 oxo  9Z  octadecenyl CoA = Nicotinamide adenine dinucleotide + S  3 hydroxy  9Z  octadecenyl CoA
